adipose tissue development enabled by rspo3 (D. rerio)
GO-CAM causal activity model. Organism: Danio rerio.
Gene products: rspo3

Activities:
1. activity of rspo3 [mutant phenotype: PMID 32493999]
   is causally upstream of or within adipose tissue development [mutant phenotype: PMID 32493999]